Organism: Francisella tularensis subsp. mediasiatica (strain FSC147)

Sub-pathway: AMP from ADP
Step 1 of 1: Adenylate kinase, gene adk (FTM_0827), UniProt B2SGC2, EC 2.7.4.3
  AMP + ATP = 2 ADP [RHEA:12973]
  Location: Cytoplasm
  Evidence for the pathway: by sequence model

Sub-pathway: AMP from adenine
Step 1 of 1: Adenine phosphoribosyltransferase, gene apt (FTM_0142), UniProt B2SEZ5, EC 2.4.2.7
  AMP + diphosphate = 5-phospho-alpha-D-ribose 1-diphosphate + adenine [RHEA:16609]
  Location: Cytoplasm
  Function: Catalyzes a salvage reaction resulting in the formation of AMP, that is energically less costly than de novo synthesis.
  Evidence for the pathway: by sequence model

Pathway: AMP biosynthesis via salvage pathway (purine metabolism) in Francisella tularensis subsp. mediasiatica (strain FSC147).
